MNXR199986: steroid 17alpha-monooxygenase

Reaction: a reduced flavin (MNXM728238) + pregnenolone sulfate (MNXM732771) + O2 (MNXM735438) = an oxidized flavin (MNXM729100) + 17alpha-hydroxypregnenolone 3-sulfate (MNXM734397) + H2O (WATER)
Not balanced or not checked.
Compounds:
- a reduced flavin (MNXM728238; chebi:62787), C12H11N4O2*, charge 0, SMILES [*]N1C2=CC(C)=C(C)C=C2NC2=C1NC(=O)NC2=O
- pregnenolone sulfate (MNXM732771; chebi:133000), C21H31O5S, charge -1, SMILES CC(=O)[C@H]1CC[C@H]2[C@@H]3CC=C4C[C@@H](OS(=O)(=O)[O-])CC[C@]4(C)[C@H]3CC[C@]12C
- O2 (MNXM735438; chebi:15379), O2, charge 0, SMILES O=O
- an oxidized flavin (MNXM729100; chebi:60531), C12H8N4O2*, charge -1, SMILES [*]N1C2=CC(C)=C(C)C=C2N=C2C(=O)[N-]C(=O)N=C21
- 17alpha-hydroxypregnenolone 3-sulfate (MNXM734397; chebi:133742), C21H31O6S, charge -1, SMILES CC(=O)[C@@]1(O)CC[C@H]2[C@@H]3CC=C4C[C@@H](OS(=O)(=O)[O-])CC[C@]4(C)[C@H]3CC[C@@]21C
- H2O (WATER; mnx:WATER), H2O, charge 0, SMILES [H]O[H]
EC numbers: 1.14.14.19 (steroid 17alpha-monooxygenase)

The same reaction in each source database:
- MetaCyc RXN-23338: pregnenolone sulfate + a reduced [NADPH-hemoprotein reductase] + dioxygen => 17-alpha-hydroxypregnenolone sulfate + an oxidized [NADPH-hemoprotein reductase] + H2O
